MNXR145640: Maltodextrin phosphorylase (maltoheptaose)

Reaction: alpha-maltohexaose (MNXM1093344) + alpha-D-glucose 1-phosphate (MNXM1364214) = alpha-maltoheptaose (MNXM1104130) + phosphate (MNXM9)
Mass and charge balanced.
Compounds:
- alpha-maltohexaose (MNXM1093344; chebi:61953), C36H62O31, charge 0, SMILES OC[C@H]1O[C@H](O[C@H]2[C@H](O)[C@@H](O)[C@@H](O[C@H]3[C@H](O)[C@@H](O)[C@@H](O[C@H]4[C@H](O)[C@@H](O)[C@@H](O[C@H]5[C@H](O)[C@@H](O)[C@@H](O[C@H]6[C@H](O)[C@@H](O)[C@@H](O)O[C@@H]6CO)O[C@@H]5CO)O[C@@H]4CO)O[C@@H]3CO)O[C@@H]2CO)[C@H](O)[C@@H](O)[C@@H]1O
- alpha-D-glucose 1-phosphate (MNXM1364214; chebi:58601), C6H11O9P, charge -2, SMILES O=P([O-])([O-])O[C@H]1O[C@H](CO)[C@@H](O)[C@H](O)[C@H]1O
- alpha-maltoheptaose (MNXM1104130; chebi:61954), C42H72O36, charge 0, SMILES OC[C@H]1O[C@H](O[C@H]2[C@H](O)[C@@H](O)[C@@H](O[C@H]3[C@H](O)[C@@H](O)[C@@H](O[C@H]4[C@H](O)[C@@H](O)[C@@H](O[C@H]5[C@H](O)[C@@H](O)[C@@H](O[C@H]6[C@H](O)[C@@H](O)[C@@H](O[C@H]7[C@H](O)[C@@H](O)[C@@H](O)O[C@@H]7CO)O[C@@H]6CO)O[C@@H]5CO)O[C@@H]4CO)O[C@@H]3CO)O[C@@H]2CO)[C@H](O)[C@@H](O)[C@@H]1O
- phosphate (MNXM9; chebi:43474), HO4P, charge -2, SMILES [H]OP(=O)([O-])[O-]
EC numbers: 2.4.1.1 (glycogen phosphorylase)

The same reaction in each source database:
- MetaCyc RXN-14286: maltoheptaose + phosphate => maltohexaose + alpha-D-glucopyranose 1-phosphate
- Rhea 29687: alpha-maltoheptaose + phosphate = alpha-maltohexaose + alpha-D-glucose 1-phosphate
- ModelSEED rxn08943 (Maltodextrin phosphorylase (maltoheptaose); MLTP3): Phosphate + Maltoheptaose = Glucose-1-phosphate + Maltohexaose
- ModelSEED rxn41610: Phosphate + Celloheptaose = Glucose-1-phosphate + Maltohexaose
